FBN2
Organism: Homo sapiens
Identifier: P35556
Protein name: Fibrillin-2

Regulation collected from pathway and interaction resources:
- E2F1 (Transcription factor E2F1) induces transcription of FBN2 [PAZAR, TFactS, DoRothEA confidence D; PMID 19142862]
- E2F2 (Transcription factor E2F2) induces transcription of FBN2 [TFactS; PMID 19142862]
- E2F3 (Transcription factor E2F3) induces transcription of FBN2 [TFactS; PMID 19142862]
- E2F4 (Transcription factor E2F4) represses transcription of FBN2 [TFactS; PMID 19142862]
- GLI1 (Transcription activator GLI1) induces transcription of FBN2 [TFactS; PMID 19095649]
- hsa-miR-204-5p targets the mRNA of FBN2 [miRecords; PMID 20369013]
- Binding partners, no direction known: FBN1 [HPRD, MPPI; PMID 10359653, 10504303]; MATN2 [HPRD, SPIKE; PMID 12180907, 16713569]; MFAP5 [HINT, HPRD; PMID 12122015, 33961781]

Intercellular roles and location: ecm, intracellular, ligand, secreted